Pathway figure: Carcinogenic mechanisms of estrogen and its metabolites in breast cells
Paper: Conception and Concern: A Review of Breast Cancer Risk in Assisted Reproductive Technology. Zijie Guo, et al. Int J Biol Sci. 2025;21(6). PMC12035894, F2
Possible Homo sapiens genes, matched automatically to the figure's text: EGFR, MAPK1, VEGFA

Caption: Carcinogenic mechanisms of estrogen and its metabolites in breast cells. A. This figure illustrates the potential oncogenic signaling pathways of estrogen and its metabolites in breast cells. There are three main oncogenic signaling pathways associated with estrogen, all of which involve the participation of ER. 4-OHE2, an estrogen metabolite, also plays a significant role in the oncogenic signaling pathway. It may act on ER to induce oncogenic signals and may also be capable of generating oncogenic signals through a pathway that is independent of ER. B. This figure illustrates the mechanism through which the genotoxicity of estrogen and its metabolites leads to breast cancer. The potential mechanisms primarily involve depurination and redox cycling. This genotoxic effect ultimately leads to damage or breakage of the DNA structure, thereby causing the transformation of breast cells into cancerous cells. cAMP, cyclic adenosine monophosphate; 4-OHE2, 4-hydroxyestradiol; ER, estrogen receptor; EGFR, epidermal growth factor receptor; mtProtein, mitochondrial protein; mRNA, messenger RNA; MAPK, mitogen-activated protein kinase; PI3K, phosphoinositide 3 kinase; HIF-1, hypoxia-inducible factor-1; VEGF, vascular endothelial growth factor; NF-ĸB, nuclear factor-kappa B; ROS, reactive oxygen species. Dashed-line arrows indicate putative pathways
